EC 3.6.1.27: undecaprenyl-diphosphate phosphatase (part 1 of 2)

Reaction catalysed:
- di-trans,octa-cis-undecaprenyl diphosphate + H2O = di-trans,octa-cis-undecaprenyl phosphate + phosphate + H(+)
Other names: C55-isoprenyl diphosphatase; C55-isoprenyl pyrophosphatase; isoprenyl pyrophosphatase; undecaprenyl-diphosphatase; undecaprenyl-diphosphate phosphohydrolase; undecaprenyl pyrophosphate phosphatase; undecaprenyl pyrophosphate pyrophosphatase; UPP phosphatase
Comments:
- Isolated from the bacteria Micrococcus lysodeikticus, Escherichia coli and Bacillus subtilis.
- The product of the reaction, ditrans,octacis-undecaprenyl phosphate, is essential for cell wall polysaccharide biosynthesis in these strains.
Class: Hydrolases (EC 3.-.-.-) > Acting on acid anhydrides (EC 3.6.-.-) > In phosphorus-containing anhydrides (EC 3.6.1.-)
Rhea reactions: di-trans,octa-cis-undecaprenyl diphosphate + H2O = di-trans,octa-cis-undecaprenyl phosphate + phosphate + H(+) (RHEA:28094)
Pathways recorded on its proteins:
- Phospholipid metabolism; phosphatidylglycerol biosynthesis; phosphatidylglycerol from CDP-diacylglycerol (4)

Swiss-Prot proteins (647 in 594 organisms):
- Acaryochloris marina (strain MBIC 11017): uppP (B0C1T8)
- Acetivibrio thermocellus (strain ATCC 27405 / DSM 1237 / JCM 9322 / NBRC 103400 / NCIMB 10682 / NRRL B-4536 / VPI 7372) (Clostridium thermocellum): uppP (A3DHS8)
- Acholeplasma laidlawii (strain PG-8A): uppP (A9NF64)
- Acidiphilium cryptum (strain JF-5): uppP (A5FWG2)
- Acidothermus cellulolyticus (strain ATCC 43068 / DSM 8971 / 11B): uppP (A0LSX9)
- Acidovorax ebreus (strain TPSY) (Diaphorobacter sp. (strain TPSY)): uppP (B9MFI6)
- Acidovorax sp. (strain JS42): uppP (A1W560)
- Acinetobacter baumannii (strain AB0057): uppP (B7I7L7)
- Acinetobacter baumannii (strain AB307-0294): uppP (B7GXE2)
- Acinetobacter baumannii (strain ACICU): uppP (B2HXY4)
- Acinetobacter baumannii (strain ATCC 17978 / DSM 105126 / CIP 53.77 / LMG 1025 / NCDC KC755 / 5377): uppP (A3M8D6)
- Acinetobacter baumannii (strain AYE): uppP (B0VEM6)
- Acinetobacter baumannii (strain SDF): uppP (B0VS31)
- Acinetobacter baylyi (strain ATCC 33305 / BD413 / ADP1): uppP1 (Q6FEB4), uppP2 (Q6FDP8), uppP3 (Q6FBS3)
- Aeromonas hydrophila subsp. hydrophila (strain ATCC 7966 / DSM 30187 / BCRC 13018 / CCUG 14551 / JCM 1027 / KCTC 2358 / NCIMB 9240 / NCTC 8049): uppP (A0KQI1)
- Aeromonas salmonicida (strain A449): uppP (A4SHM8)
- Afipia carboxidovorans (strain ATCC 49405 / DSM 1227 / KCTC 32145 / OM5) (Oligotropha carboxidovorans): uppP (B6JCL3)
- Agrobacterium fabrum (strain C58 / ATCC 33970) (Agrobacterium tumefaciens (strain C58)): uppP1 (P58740), uppP2 (P58741)
- Albidiferax ferrireducens (strain ATCC BAA-621 / DSM 15236 / T118) (Rhodoferax ferrireducens): uppP (Q21XE6)
- Alcanivorax borkumensis (strain ATCC 700651 / DSM 11573 / NCIMB 13689 / SK2): uppP (Q0VQH0)
- Aliivibrio fischeri (strain ATCC 700601 / ES114) (Vibrio fischeri): uppP (Q5E2K6)
- Aliivibrio fischeri (strain MJ11) (Vibrio fischeri): uppP (B5FB78)
- Aliivibrio salmonicida (strain LFI1238) (Vibrio salmonicida (strain LFI1238)): uppP (B6EM11)
- Alkalilimnicola ehrlichii (strain ATCC BAA-1101 / DSM 17681 / MLHE-1): uppP (Q0AAG2)
- Alkaliphilus metalliredigens (strain QYMF): uppP (A6TW45)
- Alkaliphilus oremlandii (strain OhILAs) (Clostridium oremlandii (strain OhILAs)): uppP (A8MFV5)
- Alteromonas mediterranea (strain DSM 17117 / CIP 110805 / LMG 28347 / Deep ecotype): uppP (B4RY28)
- Anaeromyxobacter dehalogenans (strain 2CP-C): uppP (Q2IMA5)
- Anaeromyxobacter dehalogenans (strain ATCC BAA-258 / DSM 21875 / 2CP-1): uppP (B8J8T6)
- Anaeromyxobacter sp. (strain Fw109-5): uppP (A7H6N5)
- Anaeromyxobacter sp. (strain K): uppP (B4ULG0)
- Anoxybacillus flavithermus (strain DSM 21510 / WK1): uppP (B7GJC8)
- Aquifex aeolicus (strain VF5): uppP (O67939)
- Aromatoleum aromaticum (strain DSM 19018 / LMG 30748 / EbN1) (Azoarcus sp. (strain EbN1)): uppP (Q5P6K4)
- Arthrobacter sp. (strain FB24): uppP (A0JWX7)
- Azoarcus olearius: uppP (A1K3C4)
- Azospirillum brasilense: uppP (P39438)
- Azotobacter vinelandii (strain DJ / ATCC BAA-1303): uppP (C1DLV7)
- Bacillus anthracis: uppP1 (Q81VC9), uppP2 (Q81T84), uppP3 (Q81V21)
- Bacillus cereus (strain ATCC 10987 / NRS 248): uppP1 (P62461), uppP2 (P62462), uppP3 (P62463)
- Bacillus cereus (strain ATCC 14579 / DSM 31 / CCUG 7414 / JCM 2152 / NBRC 15305 / NCIMB 9373 / NCTC 2599 / NRRL B-3711): uppP1 (Q81HV4), uppP2 (Q81G27), uppP3 (Q81CP1)
- Bacillus cereus (strain ZK / E33L): uppP1 (Q63GU6), uppP2 (Q63FW2), uppP3 (Q63DZ3), uppP4 (Q63AN4)
- Bacillus licheniformis (strain ATCC 14580 / DSM 13 / JCM 2505 / CCUG 7422 / NBRC 12200 / NCIMB 9375 / NCTC 10341 / NRRL NRS-1264 / Gibson 46): uppP1 (Q65LE3), uppP2 (Q65FP0)
- Bacillus subtilis (strain 168): bcrC (P94571), uppP (P94507)
- Bacillus thuringiensis (strain Al Hakam): uppP1 (A0R8Y3), uppP2 (A0R9W6), uppP3 (A0RBJ8), uppP4 (A0RET0)
- Bacillus thuringiensis subsp. konkukian (strain 97-27): uppP1 (Q6HPB7), uppP2 (Q6HND2), uppP3 (Q6HLG8), uppP4 (Q6HI21)
- Bacillus velezensis (strain DSM 23117 / BGSC 10A6 / LMG 26770 / FZB42) (Bacillus amyloliquefaciens subsp. plantarum): uppP (A7Z830)
- Bacteroides fragilis (strain ATCC 25285 / DSM 2151 / CCUG 4856 / JCM 11019 / LMG 10263 / NCTC 9343 / Onslow / VPI 2553 / EN-2): uppP (Q5LJ30)
- Bacteroides fragilis (strain YCH46): uppP (Q650L9)
- Bacteroides thetaiotaomicron (strain ATCC 29148 / DSM 2079 / JCM 5827 / CCUG 10774 / NCTC 10582 / VPI-5482 / E50): uppP (Q8A2U3)
- Baumannia cicadellinicola subsp. Homalodisca coagulata: uppP (Q1LSL8)
- Bdellovibrio bacteriovorus (strain ATCC 15356 / DSM 50701 / NCIMB 9529 / HD100): uppP (P60936)
- Bifidobacterium adolescentis (strain ATCC 15703 / DSM 20083 / NCTC 11814 / E194a): uppP (A1A1M3)
- Bifidobacterium animalis subsp. lactis (strain AD011): uppP (B8DUF9)
- Bifidobacterium longum (strain DJO10A): uppP (B3DRX3)
- Bifidobacterium longum (strain NCC 2705): uppP (Q8G6C4)
- Bifidobacterium longum subsp. infantis (strain ATCC 15697 / DSM 20088 / JCM 1222 / NCTC 11817 / S12): uppP (B7GR11)
- Blochmanniella pennsylvanica (strain BPEN): uppP (Q493X5)
- Bordetella avium (strain 197N): uppP (Q2KX31)
- Bordetella bronchiseptica (strain ATCC BAA-588 / NCTC 13252 / RB50) (Alcaligenes bronchisepticus): uppP (Q7WLL4)
- Bordetella parapertussis (strain 12822 / ATCC BAA-587 / NCTC 13253): uppP (Q7W866)
- Bordetella pertussis (strain Tohama I / ATCC BAA-589 / NCTC 13251): uppP (Q7VXA0)
- Bordetella petrii (strain ATCC BAA-461 / DSM 12804 / CCUG 43448 / CIP 107267 / Se-1111R): uppP (A9HXK3)
- Borrelia duttonii (strain Ly): uppP (B5RL84)
- Borrelia garinii subsp. bavariensis (strain ATCC BAA-2496 / DSM 23469 / PBi) (Borreliella bavariensis): uppP (Q662A7)
- Borrelia hermsii (strain HS1 / DAH): uppP (B2RZW9)
- Borrelia recurrentis (strain A1): uppP (B5RR78)
- Borreliella afzelii (strain PKo) (Borrelia afzelii): uppP (Q0SNQ3)
- Borreliella burgdorferi (strain ATCC 35210 / DSM 4680 / CIP 102532 / B31) (Borrelia burgdorferi): uppP (O51273)
- Borreliella burgdorferi (strain ZS7) (Borrelia burgdorferi): uppP (B7J1I6)
- Bradyrhizobium diazoefficiens (strain JCM 10833 / BCRC 13528 / IAM 13628 / NBRC 14792 / USDA 110): uppP (Q89WH1)
- Bradyrhizobium sp. (strain BTAi1 / ATCC BAA-1182): uppP (A5E8M5)
- Bradyrhizobium sp. (strain ORS 278): uppP (A4YJM2)
- Brucella abortus (strain 2308): uppP (Q2YJP6)
- Brucella abortus (strain S19): uppP (B2SC28)
- Brucella abortus biovar 1 (strain 9-941): uppP (Q576S3)
- Brucella anthropi (strain ATCC 49188 / DSM 6882 / CCUG 24695 / JCM 21032 / LMG 3331 / NBRC 15819 / NCTC 12168 / Alc 37) (Ochrobactrum anthropi): uppP (A6WYK2)
- Brucella canis (strain ATCC 23365 / NCTC 10854 / RM-666): uppP (A9MCW8)
- Brucella melitensis biotype 1 (strain ATCC 23456 / CCUG 17765 / NCTC 10094 / 16M): uppP (P67384)
- Brucella melitensis biotype 2 (strain ATCC 23457): uppP (C0RMI1)
- Brucella ovis (strain ATCC 25840 / 63/290 / NCTC 10512): uppP (A5VVU6)
- Brucella suis (strain ATCC 23445 / NCTC 10510): uppP (A9WW52)
- Brucella suis biovar 1 (strain 1330): uppP (P67385)
- Buchnera aphidicola subsp. Acyrthosiphon pisum (strain 5A): uppP (B8D8M0)
- Buchnera aphidicola subsp. Acyrthosiphon pisum (strain APS) (Acyrthosiphon pisum symbiotic bacterium): uppP (P57170)
- Buchnera aphidicola subsp. Acyrthosiphon pisum (strain Tuc7): uppP (B8D6X4)
- Buchnera aphidicola subsp. Baizongia pistaciae (strain Bp): uppP (P59523)
- Buchnera aphidicola subsp. Schizaphis graminum (strain Sg): uppP (Q8KA52)
- Burkholderia ambifaria (strain ATCC BAA-244 / DSM 16087 / CCUG 44356 / LMG 19182 / AMMD) (Burkholderia cepacia (strain AMMD)): uppP1 (Q0BHM0), uppP2 (Q0BGG1)
- Burkholderia cenocepacia (strain HI2424): uppP1 (A0K593), uppP2 (A0K6E4)
- Burkholderia lata (strain ATCC 17760 / DSM 23089 / LMG 22485 / NCIMB 9086 / R18194 / 383): uppP1 (Q39IU8), uppP2 (Q39HK8)
- Burkholderia mallei (strain ATCC 23344): uppP (Q62HT6)
- Burkholderia mallei (strain NCTC 10229): uppP (A2S9B4)
- Burkholderia mallei (strain NCTC 10247): uppP (A3MMT3)
- Burkholderia mallei (strain SAVP1): uppP (A1V1I5)
- Burkholderia orbicola (strain AU 1054): uppP1 (Q1BYF5), uppP2 (Q1BXA8)
- Burkholderia pseudomallei (strain 1106a): uppP1 (A3NTZ5), uppP2 (A3NYA9)
- Burkholderia pseudomallei (strain 1710b): uppP1 (Q3JTI8), uppP2 (Q3JPL1)
- Burkholderia pseudomallei (strain K96243): uppP1 (Q63V58), uppP2 (Q63RM9)
- Burkholderia thailandensis (strain ATCC 700388 / DSM 13276 / CCUG 48851 / CIP 106301 / E264): uppP1 (Q2SYE1), uppP2 (Q2SUY6)
- Caldanaerobacter subterraneus subsp. tengcongensis (strain DSM 15242 / JCM 11007 / NBRC 100824 / MB4) (Thermoanaerobacter tengcongensis): uppP (Q8RB29)
- Caldicellulosiruptor bescii (strain ATCC BAA-1888 / DSM 6725 / KCTC 15123 / Z-1320) (Anaerocellum thermophilum): uppP (B9MKR9)
- Caldicellulosiruptor saccharolyticus (strain ATCC 43494 / DSM 8903 / Tp8T 6331): uppP (A4XM19)
- Campylobacter concisus (strain 13826): uppP (A7ZFX1)
- Campylobacter curvus (strain 525.92): uppP (A7H0X7)
- Campylobacter fetus subsp. fetus (strain 82-40): uppP (A0RQA9)
- Campylobacter hominis (strain ATCC BAA-381 / DSM 21671 / CCUG 45161 / LMG 19568 / NCTC 13146 / CH001A): uppP (A7I0J2)
- Campylobacter jejuni (strain RM1221): uppP (Q5HWW4)
- Campylobacter jejuni subsp. doylei (strain ATCC BAA-1458 / RM4099 / 269.97): uppP (A7H1R9)
- Campylobacter jejuni subsp. jejuni serotype O:2 (strain ATCC 700819 / NCTC 11168): uppP (Q9PIS4)
- Campylobacter jejuni subsp. jejuni serotype O:23/36 (strain 81-176): uppP (A1VXT4)
- Campylobacter jejuni subsp. jejuni serotype O:6 (strain 81116 / NCTC 11828): uppP (A8FK06)
- Carboxydothermus hydrogenoformans (strain ATCC BAA-161 / DSM 6008 / Z-2901): uppP (Q3ACY1)
- Caulobacter sp. (strain K31): uppP (B0T669)
- Caulobacter vibrioides (strain ATCC 19089 / CIP 103742 / CB 15) (Caulobacter crescentus): uppP (Q9A2G0)
- Caulobacter vibrioides (strain NA1000 / CB15N) (Caulobacter crescentus): uppP (B8H6C3)
- Cellvibrio japonicus (strain Ueda107) (Pseudomonas fluorescens subsp. cellulosa): uppP (B3PI58)
- Cereibacter sphaeroides (strain ATCC 17023 / DSM 158 / JCM 6121 / CCUG 31486 / LMG 2827 / NBRC 12203 / NCIMB 8253 / ATH 2.4.1.) (Rhodobacter sphaeroides): uppP (Q3IYQ0)
- Cereibacter sphaeroides (strain ATCC 17025 / ATH 2.4.3) (Rhodobacter sphaeroides): uppP (A4WWA0)
- Cereibacter sphaeroides (strain ATCC 17029 / ATH 2.4.9) (Rhodobacter sphaeroides): uppP (A3PNJ7)
- Chelativorans sp. (strain BNC1): uppP (Q11CA6)
- Chlorobaculum parvum (strain DSM 263 / NCIMB 8327) (Chlorobium vibrioforme subsp. thiosulfatophilum): uppP (B3QQ95)
- Chlorobaculum tepidum (strain ATCC 49652 / DSM 12025 / NBRC 103806 / TLS) (Chlorobium tepidum): uppP (Q8KFJ7)
- Chlorobium chlorochromatii (strain CaD3): uppP (Q3ATC0)
- Chlorobium limicola (strain DSM 245 / NBRC 103803 / 6330): uppP (B3EEG6)
- Chlorobium luteolum (strain DSM 273 / BCRC 81028 / 2530) (Pelodictyon luteolum): uppP (Q3B5P9)
- Chlorobium phaeobacteroides (strain BS1): uppP (B3ELU5)
- Chlorobium phaeobacteroides (strain DSM 266 / SMG 266 / 2430): uppP (A1BE93)
- Chlorobium phaeovibrioides (strain DSM 265 / 1930) (Prosthecochloris vibrioformis (strain DSM 265)): uppP (A4SDF5)
- Chloroherpeton thalassium (strain ATCC 35110 / GB-78): uppP (B3QW96)
- Christiangramia forsetii (strain DSM 17595 / CGMCC 1.15422 / KT0803) (Gramella forsetii): uppP (A0M5T6)
- Chromobacterium violaceum (strain ATCC 12472 / DSM 30191 / JCM 1249 / CCUG 213 / NBRC 12614 / NCIMB 9131 / NCTC 9757 / MK): uppP1 (Q7NYE7), uppP2 (Q7NWQ2)
- Chromohalobacter israelensis (strain ATCC BAA-138 / DSM 3043 / CIP 106854 / NCIMB 13768 / 1H11) (Chromohalobacter salexigens): uppP (Q1QZ92)
- Citrobacter koseri (strain ATCC BAA-895 / CDC 4225-83 / SGSC4696): uppP (A8APU0)
- Clavibacter michiganensis subsp. michiganensis (strain NCPPB 382): uppP (A5CRN8)
- Clostridioides difficile (strain 630) (Peptoclostridium difficile): uppP1 (Q18BJ5), uppP2 (Q184H7)
- Clostridium acetobutylicum (strain ATCC 824 / DSM 792 / JCM 1419 / IAM 19013 / LMG 5710 / NBRC 13948 / NRRL B-527 / VKM B-1787 / 2291 / W): uppP1 (Q97LQ3), uppP2 (Q97KF6)
- Clostridium novyi (strain NT): uppP (A0Q210)
- Clostridium perfringens (strain 13 / Type A): uppP (Q8XL56)
- Clostridium perfringens (strain ATCC 13124 / DSM 756 / JCM 1290 / NCIMB 6125 / NCTC 8237 / Type A): uppP (Q0TRA5)
- Clostridium perfringens (strain SM101 / Type A): uppP (Q0STN1)
- Clostridium tetani (strain Massachusetts / E88): uppP (Q898B8)
- Colwellia psychrerythraea (strain 34H / ATCC BAA-681) (Vibrio psychroerythus): uppP (Q47W31)
- Corynebacterium diphtheriae (strain ATCC 700971 / NCTC 13129 / Biotype gravis): uppP (P60937)
- Corynebacterium efficiens (strain DSM 44549 / YS-314 / AJ 12310 / JCM 11189 / NBRC 100395): uppP (Q8FTC9)
- Corynebacterium glutamicum (strain ATCC 13032 / DSM 20300 / JCM 1318 / BCRC 11384 / CCUG 27702 / LMG 3730 / NBRC 12168 / NCIMB 10025 / NRRL B-2784 / 534): uppP (Q8NQC3)
- Corynebacterium glutamicum (strain R): uppP (A4QEA1)
- Corynebacterium jeikeium (strain K411): uppP1 (Q4JXD8), uppP2 (Q4JVN6)
- Corynebacterium striatum: uppP (Q9FB58)
- Cronobacter sakazakii (strain ATCC BAA-894) (Enterobacter sakazakii): uppP (A7MJT8)
- Cupriavidus metallidurans (strain ATCC 43123 / DSM 2839 / NBRC 102507 / CH34) (Ralstonia metallidurans): uppP (Q1LJU8)
- Cupriavidus necator (strain ATCC 17699 / DSM 428 / KCTC 22496 / NCIMB 10442 / H16 / Stanier 337) (Ralstonia eutropha): uppP (Q0K7S4)
- Cupriavidus pinatubonensis (strain JMP 134 / LMG 1197) (Cupriavidus necator (strain JMP 134)): uppP (Q474P6)
- Cutibacterium acnes (strain DSM 16379 / KPA171202) (Propionibacterium acnes): uppP (Q6A5N5)
- Cytophaga hutchinsonii (strain ATCC 33406 / DSM 1761 / CIP 103989 / NBRC 15051 / NCIMB 9469 / D465): uppP (Q11WJ0)
- Dechloromonas aromatica (strain RCB): uppP (Q478U2)
- Deinococcus deserti (strain DSM 17065 / CIP 109153 / LMG 22923 / VCD115): uppP (C1CVN6)
- Deinococcus geothermalis (strain DSM 11300 / CIP 105573 / AG-3a): uppP (Q1IZI4)
- Deinococcus radiodurans (strain ATCC 13939 / DSM 20539 / JCM 16871 / CCUG 27074 / LMG 4051 / NBRC 15346 / NCIMB 9279 / VKM B-1422 / R1): uppP (Q9RX61)
- Desulfatibacillum aliphaticivorans: uppP (B8FAZ7)
- Desulfitobacterium hafniense (strain DSM 10664 / DCB-2): uppP (B8FX50)
- Desulforapulum autotrophicum (strain ATCC 43914 / DSM 3382 / VKM B-1955 / HRM2) (Desulfobacterium autotrophicum): uppP (C0QC99)
- Desulforudis audaxviator (strain MP104C): uppP (B1I2Y8)
- Desulfosudis oleivorans (strain DSM 6200 / JCM 39069 / Hxd3) (Desulfococcus oleovorans): uppP (A8ZXM2)
- Desulfotalea psychrophila (strain LSv54 / DSM 12343): uppP (Q6AKL2)
- Desulfovibrio desulfuricans (strain ATCC 27774 / DSM 6949 / MB): uppP (B8J0P3)
- Dichelobacter nodosus (strain VCS1703A): uppP (A5EW93)
- Dinoroseobacter shibae (strain DSM 16493 / NCIMB 14021 / DFL 12): uppP (A8LQR9)
- Ectopseudomonas mendocina (strain ymp) (Pseudomonas mendocina): uppP (A4XUB9)
- Elusimicrobium minutum (strain Pei191): uppP (B2KE93)
- Enterobacter sp. (strain 638): uppP (A4WEI9)
- Enterococcus faecalis (Streptococcus faecalis): uppP (Q5WNX2)
- Enterococcus faecalis (strain ATCC 700802 / V583): uppP (Q831R1)
- Erwinia tasmaniensis (strain DSM 17950 / CFBP 7177 / CIP 109463 / NCPPB 4357 / Et1/99): uppP (B2VGJ3)
- Erythrobacter litoralis (strain HTCC2594): uppP (Q2N736)
- Escherichia coli (strain 55989 / EAEC): uppP (B7LGZ1)
- Escherichia coli (strain ATCC 8739 / DSM 1576 / NBRC 3972 / NCIMB 8545 / WDCM 00012 / Crooks): uppP (B1IRQ9)
- Escherichia coli (strain K12 / DH10B): uppP (B1XG62)
- Escherichia coli (strain K12 / MC4100 / BW2952): uppP (C4ZQX4)
- Escherichia coli (strain K12): pgpB (P0A924), uppP (P60932), ybjG (P75806)
- Escherichia coli (strain SE11): uppP (B6I428)
- Escherichia coli (strain UTI89 / UPEC): uppP (Q1R6S4)
- Escherichia coli O127:H6 (strain E2348/69 / EPEC): uppP (B7UIW5)
- Escherichia coli O139:H28 (strain E24377A / ETEC): uppP (A7ZRT8)
- Escherichia coli O157:H7: pgpB (P0A925), uppP (P60933)
- Escherichia coli O157:H7 (strain EC4115 / EHEC): uppP (B5YR97)
- Escherichia coli O17:K52:H18 (strain UMN026 / ExPEC): uppP (B7ND46)
- Escherichia coli O1:K1 / APEC: uppP (A1AFX9)
- Escherichia coli O45:K1 (strain S88 / ExPEC): uppP (B7MAD4)
- Escherichia coli O6:H1 (strain CFT073 / ATCC 700928 / UPEC): uppP (P67386)
- Escherichia coli O6:K15:H31 (strain 536 / UPEC): uppP (Q0TD49)
- Escherichia coli O7:K1 (strain IAI39 / ExPEC): uppP (B7NJS0)
- Escherichia coli O8 (strain IAI1): uppP (B7LZK7)
- Escherichia coli O81 (strain ED1a): uppP (B7N061)
- Escherichia coli O9:H4 (strain HS): uppP (A8A4L2)
- Escherichia fergusonii (strain ATCC 35469 / DSM 13698 / CCUG 18766 / IAM 14443 / JCM 21226 / LMG 7866 / NBRC 102419 / NCTC 12128 / CDC 0568-73): uppP (B7LQD5)
- Exiguobacterium artemiae (strain DSM 17290 / CCUG 55495 / CIP 109462 / JCM 13490 / 255-15) (Exiguobacterium sibiricum): uppP (B1YIX1)
- Fervidobacterium nodosum (strain ATCC 35602 / DSM 5306 / Rt17-B1): uppP (A7HJT4)
- Flavobacterium johnsoniae (strain ATCC 17061 / DSM 2064 / JCM 8514 / BCRC 14874 / CCUG 350202 / NBRC 14942 / NCIMB 11054 / UW101) (Cytophaga johnsonae): uppP (Q9RB37)
- Flavobacterium psychrophilum (strain ATCC 49511 / DSM 21280 / CIP 103535 / JIP02/86): uppP (A6H239)
- Frankia alni (strain DSM 45986 / CECT 9034 / ACN14a): uppP1 (Q0RKT0), uppP2 (Q0RJJ1), uppP3 (Q0RHR9)
- Frankia casuarinae (strain DSM 45818 / CECT 9043 / HFP020203 / CcI3): uppP1 (Q2JAC3), uppP2 (Q2J987), uppP3 (Q2J4I7)
- Fusobacterium nucleatum subsp. nucleatum (strain ATCC 25586 / DSM 15643 / BCRC 10681 / CIP 101130 / JCM 8532 / KCTC 2640 / LMG 13131 / VPI 4355): uppP (Q8RIA6)
- Gemmatimonas aurantiaca (strain DSM 14586 / JCM 11422 / NBRC 100505 / T-27): uppP (C1A8L5)
- Geobacillus kaustophilus (strain HTA426): uppP (Q5L3H7)
- Geobacillus sp. (strain WCH70): uppP (C5D3Y4)
- Geobacillus thermodenitrificans (strain NG80-2): uppP (A4IJS3)
- Geobacter metallireducens (strain ATCC 53774 / DSM 7210 / GS-15): uppP (Q39QX7)
- Geobacter sulfurreducens (strain ATCC 51573 / DSM 12127 / PCA): uppP (P60938)
- Geotalea daltonii (strain DSM 22248 / JCM 15807 / FRC-32) (Geobacter daltonii): uppP (B9M0D1)
- Gloeobacter violaceus (strain ATCC 29082 / PCC 7421): uppP (Q7NG92)
- Gluconacetobacter diazotrophicus (strain ATCC 49037 / DSM 5601 / CCUG 37298 / CIP 103539 / LMG 7603 / PAl5): uppP (A9HI81)
- Gluconobacter oxydans (strain 621H) (Gluconobacter suboxydans): uppP (Q5FUS6)
- Granulibacter bethesdensis (strain ATCC BAA-1260 / CGDNIH1): uppP (Q0BTT3)
- Haemophilus influenzae (strain ATCC 51907 / DSM 11121 / KW20 / Rd): pgpB (P44570)
- Hahella chejuensis (strain KCTC 2396): uppP (Q2SL19)
- Halalkalibacterium halodurans (strain ATCC BAA-125 / DSM 18197 / FERM 7344 / JCM 9153 / C-125) (Bacillus halodurans): uppP1 (Q9KFL5), uppP2 (Q9KCP8)
- Haloarcula marismortui (strain ATCC 43049 / DSM 3752 / JCM 8966 / VKM B-1809) (Halobacterium marismortui): uppP (Q5UXT1)
- Halorhodospira halophila (strain DSM 244 / SL1) (Ectothiorhodospira halophila (strain DSM 244 / SL1)): uppP (A1WUY5)
- Halothermothrix orenii (strain H 168 / OCM 544 / DSM 9562): uppP (B8CWG2)
- Herminiimonas arsenicoxydans: uppP (A4G8J0)
- Hydrogenovibrio crunogenus (strain DSM 25203 / XCL-2) (Thiomicrospira crunogena): uppP (Q31EL5)
- Hyphomonas neptunium (strain ATCC 15444): uppP (Q0C618)
- Idiomarina loihiensis (strain ATCC BAA-735 / DSM 15497 / L2-TR): uppP (Q5QUY5)
- Jannaschia sp. (strain CCS1): uppP (Q28VU8)
- Janthinobacterium sp. (strain Marseille) (Minibacterium massiliensis): uppP (A6T273)
- Kineococcus radiotolerans (strain ATCC BAA-149 / DSM 14245 / SRS30216): uppP (A6W915)
- Klebsiella pneumoniae subsp. pneumoniae (strain ATCC 700721 / MGH 78578): uppP (A6TE36)
- Klebsiella variicola (strain 342) (Klebsiella pneumoniae): uppP (B5XU34)
- Kocuria rhizophila (strain ATCC 9341 / DSM 348 / NBRC 103217 / DC2201): uppP (B2GIP7)
- Korarchaeum cryptofilum (strain OPF8): uppP (B1L557)
- Koribacter versatilis (strain Ellin345): uppP (Q1IPW7)
- Kosmotoga olearia (strain ATCC BAA-1733 / DSM 21960 / TBF 19.5.1): uppP (C5CGT6)
- Lachnoclostridium phytofermentans (strain ATCC 700394 / DSM 18823 / ISDg) (Clostridium phytofermentans): uppP (A9KNK1)
- Lacticaseibacillus casei (strain BL23) (Lactobacillus casei): uppP (B3WCK5)
- Lacticaseibacillus paracasei (strain ATCC 334 / BCRC 17002 / CCUG 31169 / CIP 107868 / KCTC 3260 / NRRL B-441) (Lactobacillus paracasei): uppP (Q03AR6)
- Lactiplantibacillus plantarum (strain ATCC BAA-793 / NCIMB 8826 / WCFS1) (Lactobacillus plantarum): uppP (Q88SK7)
- Lactobacillus delbrueckii subsp. bulgaricus (strain ATCC 11842 / DSM 20081 / BCRC 10696 / JCM 1002 / NBRC 13953 / NCIMB 11778 / NCTC 12712 / WDCM 00102 / Lb 14): uppP (Q1GB63)
- Lactobacillus delbrueckii subsp. bulgaricus (strain ATCC BAA-365 / Lb-18): uppP (Q04BL0)
- Lactococcus lactis subsp. cremoris (strain MG1363): uppP (A2RNZ5)
- Lactococcus lactis subsp. cremoris (strain SK11): uppP (Q02VT8)
- Lactococcus lactis subsp. lactis (strain IL1403) (Streptococcus lactis): uppP (Q9CDM7)
- Laribacter hongkongensis (strain HLHK9): uppP (C1D4X7)
- Latilactobacillus sakei subsp. sakei (strain 23K) (Lactobacillus sakei subsp. sakei): uppP (Q38VP0)
- Lawsonia intracellularis (strain PHE/MN1-00): uppP (Q1MQW6)
- Leptospira biflexa serovar Patoc (strain Patoc 1 / ATCC 23582 / Paris): uppP (B0SS37)
- Leptospira biflexa serovar Patoc (strain Patoc 1 / Ames): uppP (B0S9E8)
- Leptospira borgpetersenii serovar Hardjo-bovis (strain JB197): uppP (Q04SA1)
- Leptospira borgpetersenii serovar Hardjo-bovis (strain L550): uppP (Q050C7)
- Leptospira interrogans serogroup Icterohaemorrhagiae serovar Lai (strain 56601): uppP (Q8F397)
- Leptospira interrogans serogroup Icterohaemorrhagiae serovar copenhageni (strain Fiocruz L1-130): uppP (P62465)
- Leuconostoc citreum (strain KM20): uppP (B1MW96)
- Leuconostoc mesenteroides subsp. mesenteroides (strain ATCC 8293 / DSM 20343 / BCRC 11652 / CCM 1803 / JCM 6124 / NCDO 523 / NBRC 100496 / NCIMB 8023 / NCTC 12954 / NRRL B-1118 / 37Y): uppP (Q03ZT9)
- Limosilactobacillus fermentum (strain NBRC 3956 / LMG 18251) (Lactobacillus fermentum): uppP (B2GDY8)
- Macrococcoides caseolyticum (strain JCSC5402) (Macrococcus caseolyticus): uppP (B9EA92)
- Magnetococcus marinus (strain ATCC BAA-1437 / JCM 17883 / MC-1): uppP (A0L9F4)
- Maricaulis maris (strain MCS10) (Caulobacter maris): uppP (Q0ATH6)
- Maridesulfovibrio salexigens (strain ATCC 14822 / DSM 2638 / NCIMB 8403 / VKM B-1763) (Desulfovibrio salexigens): uppP (C6BUE1)
- Marinobacter nauticus (strain ATCC 700491 / DSM 11845 / VT8) (Marinobacter aquaeolei): uppP (A1U6U1)
- Mesorhizobium japonicum (strain LMG 29417 / CECT 9101 / MAFF 303099) (Mesorhizobium loti (strain MAFF 303099)): uppP1 (Q98DM7), uppP2 (Q98NJ1)
- Methanobrevibacter smithii (strain ATCC 35061 / DSM 861 / OCM 144 / PS): uppP (A5UMH8)
- Methanococcoides burtonii (strain DSM 6242 / NBRC 107633 / OCM 468 / ACE-M): uppP (Q12UC1)
- Methanococcus aeolicus (strain ATCC BAA-1280 / DSM 17508 / OCM 812 / Nankai-3): uppP (A6UWS5)
- Methanococcus maripaludis (strain C5 / ATCC BAA-1333): uppP (A4FX27)
- Methanococcus maripaludis (strain C6 / ATCC BAA-1332): uppP (A9AAG5)
- Methanococcus maripaludis (strain C7 / ATCC BAA-1331): uppP (A6VG87)
- Methanococcus maripaludis (strain DSM 14266 / JCM 13030 / NBRC 101832 / S2 / LL): uppP (P60942)
- Methanococcus vannielii (strain ATCC 35089 / DSM 1224 / JCM 13029 / OCM 148 / SB): uppP (A6UPF1)
- Methanopyrus kandleri (strain AV19 / DSM 6324 / JCM 9639 / NBRC 100938): uppP (Q8TW25)
- Methanosphaera stadtmanae (strain ATCC 43021 / DSM 3091 / JCM 11832 / MCB-3): uppP (Q2NIA2)
- Methanothermobacter thermautotrophicus (strain ATCC 29096 / DSM 1053 / JCM 10044 / NBRC 100330 / Delta H) (Methanobacterium thermoautotrophicum): uppP (O27479)
- Methanothrix thermoacetophila (strain DSM 6194 / JCM 14653 / NBRC 101360 / PT) (Methanosaeta thermophila): uppP (A0B9M2)
- Methylacidiphilum infernorum (isolate V4) (Methylokorus infernorum (strain V4)): uppP (B3E171)
- Methylibium petroleiphilum (strain ATCC BAA-1232 / LMG 22953 / PM1): uppP (A2SEL8)
- Methylobacillus flagellatus (strain ATCC 51484 / DSM 6875 / VKM B-1610 / KT): uppP (Q1GY95)
- Methylococcus capsulatus (strain ATCC 33009 / NCIMB 11132 / Bath): uppP (Q60B18)
- Micrococcus luteus (strain ATCC 4698 / DSM 20030 / JCM 1464 / CCM 169 / CCUG 5858 / IAM 1056 / NBRC 3333 / NCIMB 9278 / NCTC 2665 / VKM Ac-2230) (Micrococcus lysodeikticus): uppP (C5CBT8)
